Signaling pathway proposed for citrate and fumarate induce priming in Arabidopsis against PstDC3000
Tricarboxylates Induce Defense Priming Against Bacteria in Arabidopsis thaliana. Andrea Balmer, et al. Front Plant Sci. 2018;9:1221. PMC6110165, F8

Signaling pathway proposed for citrate and fumarate induce priming in Arabidopsis against PstDC3000. The scheme shows transcriptional and metabolomic changes induced by both TCAs during the priming phase and the primed stage (early and late responses of primed plants against bacterial infection) as well as phytohormone mutants in which citrate and fumarate were impaired in mounting priming. TCA-induced priming can be characterized in two branches: citrate and fumarate specific priming. In both cases the priming stage and priming phase exhibit distinct transcriptomic and metabolomics patterns. Citrate acts over PR1, SA and camalexin and is dependent on sid1 for early defenses responses. Late defenses responses relay on JA pathway. Fumarate on the other hand relay in SA and JA signaling during early and late responses.
